mlk (ZFIN:ZDB-GENE-070117-2207)
GO-CAM causal activity model. Organism: Danio rerio.

Annotated activities:
- ZDB-GENE-070117-2207 acts causally upstream of or within developmental pigmentation [PMID 9007256]